Automatic matches of the figure's words to Homo sapiens gene names (unchecked): IL1B, SMAD3, SMAD2

Paper: Curcumin Ameliorates Cardiac Fibrosis by Regulating Macrophage-Fibroblast Crosstalk via IL18-P-SMAD2/3 Signaling Pathway Inhibition. Jing Zhao, et al. Front Pharmacol. 2021;12:784041. PMC8804383, F7
Pathway figure: Curcumin Ameliorates Cardiac Fibrosis by Regulating Macrophage-Fibroblast Crosstalk via IL18-P-SMAD2/3 Signaling Pathway Inhibition
